Organism: Candida glabrata CBS138
Source: YEASTRACT+
Targets: 12 genes: 3 with DNA binding evidence, 12 with expression evidence, 3 with both
Sign: positive means that the factor raises the gene's expression

ChIP (direct evidence; PMID 31186322). Strain ATCC2001. Condition: 20 mg/L fluconazole for 3h. Genes bound (3):
CDR1, ERG11, PDR1

ChIP (direct evidence; PMID 31186322). Strain ATCC2001. Condition: 50 microM camphor for gene repression (control). Genes bound (2):
CDR1, PDR1

ChIP (direct evidence; PMID 31186322). Strain ATCC2001. Condition: CSM growth at 30.C (control). Genes bound (2):
CDR1, ERG11

RT-PCR - wt vs TF mutant (indirect evidence; PMID 21199190). Strain CBS138. Condition: Serum. Genes positively regulated (3):
AUS1, ERG2, ERG3

RT-PCR - wt vs TF mutant (indirect evidence; PMID 21199190). Strain CBS138. Condition: Lovastatin. Genes positively regulated (2):
ERG2, ERG3

RT-PCR - wt vs TF mutant (indirect evidence; PMID 24867980). Strain CBS138. Condition: Fluconazole. Genes positively regulated (8):
ERG1, ERG11, ERG2, ERG3, ERG4, ERG5, ERG6, ERG9

RT-PCR - wt vs TF mutant (indirect evidence; PMID 24867980). Strain CBS138. Condition: Lovastatin. Genes positively regulated (8):
ERG1, ERG11, ERG2, ERG3, ERG4, ERG5, ERG6, ERG9

RT-PCR - wt vs TF mutant (indirect evidence; PMID 24867980). Strain CBS138. Condition: Control. Genes positively regulated (8):
ERG1, ERG11, ERG2, ERG3, ERG4, ERG5, ERG6, ERG9

RT-PCR - wt vs TF mutant (indirect evidence; PMID 25463012). Strain CBS138. Condition: Ferrozine. Genes positively regulated (1):
TIR3

RT-PCR - wt vs TF mutant (indirect evidence; PMID 25463012). Strain CBS138. Condition: Serum. Genes positively regulated (1):
TIR3

RT-PCR - wt vs TF mutant (indirect evidence; PMID 31186322). Strain ATCC2001. Condition: CSM growth at 30.C (control). Genes positively regulated (2):
CDR1, PDR1

Western blot - wt vs TF mutant (indirect evidence; PMID 31186322). Strain ATCC2001. Condition: 20 mg/L fluconazole for 3h. Genes positively regulated (2):
CDR1, PDR1

Western blot - wt vs TF mutant (indirect evidence; PMID 31186322). Strain ATCC2001. Condition: CSM growth at 30.C (control). Genes positively regulated (2):
CDR1, PDR1

Regulon: UPC2A regulon
Systematic name: CAGL0C01199g
